MNXR194461: reaction in the MetaNetX namespace

Reaction: adenosine 3',5'-bisphosphate + S-(9Z-octadecenoyl)-4'-phosphopantetheine + 2 H(+) = (9Z)-octadecenoyl-CoA + H2O
Mass and charge balanced.

The same reaction in each source database:
- Rhea 65564: (9Z)-octadecenoyl-CoA + H2O = S-(9Z-octadecenoyl)-4'-phosphopantetheine + adenosine 3',5'-bisphosphate + 2 H(+)
